6 beta-hydroxycortisol
Homo sapiens, Comparative Toxicogenomics Database, MeSH C001380

Interactions in context:
- CYP3A4 protein affects the chemical synthesis of 6 beta-hydroxycortisol (PMID 15941677)
